yeast-GEM: Transport [c, gm]
Organism: Saccharomyces cerevisiae S288C
6 reactions.

- H2O [cytoplasm] <=> H2O [Golgi membrane]. H2O transport, cytoplasm-Golgi membrane, no gene assigned.
- phosphate [cytoplasm] <=> phosphate [Golgi membrane]. phosphate transport, cytoplasm-Golgi membrane, no gene assigned.
- H+ [cytoplasm] <=> H+ [Golgi membrane]. H+ transport, cytoplasm-Golgi membrane, no gene assigned.
- carbon dioxide [cytoplasm] <=> carbon dioxide [Golgi membrane]. carbon dioxide transport, cytoplasm-Golgi membrane, no gene assigned.
- ATP [cytoplasm] <=> ATP [Golgi membrane]. ATP transport, cytoplasm-Golgi membrane, no gene assigned.
- ADP [cytoplasm] <=> ADP [Golgi membrane]. ADP transport, cytoplasm-Golgi membrane, no gene assigned.